DENND1A (Homo sapiens): relations recorded in Comparative Toxicogenomics Database
This database curates links between chemicals and genes. Its gene-to-gene pairs are inferred by rule, often only because both genes are linked to the same chemical, so the cited papers may not show a direct effect.

DENND1A has its expression controlled by NOG [PMID 27188386].
DENND1A is affected by Arsenic [PMID 25304211]; CGP 52608 [PMID 28238834]; FR900359 [PMID 37730182]; O-methyleugenol [PMID 32234424]; aflatoxin B1 [PMID 19770486, 21641981, 22100608, 30157460]; all-trans-retinoic acid [PMID 21934132, 23724009]; aristolochic acid A [PMID 33212167]; belinostat [PMID 26272509, 27188386]; benzo[a]pyrene [PMID 20064835, 20106945, 21632981, 21715664, 22316170, 26238291 and 3 more]; benzo[a]pyrene diol epoxide I [PMID 26238291]; benzo[e]pyrene [PMID 30157460]; bis(2-ethylhexyl) phthalate [PMID 31163220]; bisphenol A [PMID 31601247]; cadmium dichloride [PMID 26472689]; caffeine [PMID 35688186]; cisplatin [PMID 19561079]; coumestrol [PMID 19167446]; cytarabine [PMID 19194470]; dicrotophos [PMID 28302478]; dorsomorphin [PMID 27188386]; doxorubicin [PMID 29803840]; entinostat [PMID 26272509, 27188386]; formaldehyde [PMID 23649840]; fulvestrant [PMID 31601247]; isobutanol [PMID 29432896].
DENND1A is affected by leflunomide [PMID 28988120]; methapyrilene [PMID 30157460]; methylmercury chloride [PMID 28001369]; nickel atom [PMID 24768652, 25583101]; panobinostat [PMID 26272509, 27188386]; phenylmercury acetate [PMID 26272509, 27188386]; quercetin [PMID 21632981]; sunitinib [PMID 31533062]; trichostatin A [PMID 24935251, 26272509, 27188386]; valproic acid [PMID 23179753, 25979313, 26272509, 27188386]; vorinostat [PMID 26272509, 27188386].
DENND1A is in a complex with RORA.